# PHB1 (prohibitin 1)

Organism: Homo sapiens
Source: CollecTRI
Content: signed transcription factor to target gene interactions collected from curated and text-mined resources

Activated targets (1):
- FBXO7 (F-box protein 7): GOA; PMID 26310625

Repressed targets (1):
- AR (androgen receptor): SIGNOR; PMID 16964284
